Organism: Homo sapiens

Steps in order:

Step 1: SUMO-p-N protein dimer binds genomic RNA
Reaction: SUMO1-K62-p-S177-N dimer [endoplasmic reticulum-Golgi intermediate compartment membrane] + cap-1, polyadenylated SARS coronavirus genomic RNA (plus strand) (NC_004718.3) [cytosol] → SUMO-p-N dimer:SARS coronavirus genomic RNA [endoplasmic reticulum-Golgi intermediate compartment membrane]
N protein is synthesized in the cytosol of the host cell and then moves adjacent to the endoplasmic reticulum-Golgi intermediate compartment (ERGIC) membrane, where mature virions are assembled. The primary function of the SARS-CoV nucleocapsid (N) protein is to encapsulate the positive-strand 5'-capped genomic RNA into a nucleocapsid for export. Nucleocapsid formation is depends on multiple weak protein-protein and protein-RNA interactions (reviewed in Chang et al, 2014).
The SARS-CoV N protein has globular N-terminal and C-terminal domains separated by three intrinsically disordered regions (IDRs) (Chang et al, 2006; Chang et al, 2009). N protein forms a weak dimer in the absence of RNA mediated by residues in the middle and C-terminal IDR (He et al, 2004a; Luo et al, 2006; Chang et al, 2005; Surjit et al, 2004; Yu et al, 2005; Chang et al, 2006; Chang et al, 2013; Surjit and Lal, 2008). Positive residues in the middle IDR are subject to phosphorylation, which may affect the function of N (Surjit et al, 2005; Peng et al, 2008).
Binding of the genomic RNA to one or a small number of N-N dimers may be the initiating event in nucleocapsid formation. Both the NTD and the CTD of N have been shown to have RNA-binding activity (Huang et al, 2004a; Huang et al, 2004b; Chen et al, 2007; Chang et al, 2009; Takeda et al, 2008), and the IDRs seem likely to also contribute (Chang et al, 2009). These initial binding events may nucleate nucleocapsid formation through further recruitment of N protein dimers (reviewed in Chang et al, 2014).
Where:
  SUMO1-K62-p-S177-N dimer = complex of 2 SUMO1-K62-ADPr-p-S177-N
  SUMO1-K62-ADPr-p-S177-N: with O-phospho-L-serine at 177, sumoylated lysine at 62, adenosine diphosphoribosyl (ADP-ribosyl) modified residue
  cap-1, polyadenylated SARS coronavirus genomic RNA (plus strand) (NC_004718.3): with 5'-end (N7-methyl 5'-triphospho-guanosine)-(2'-O-methyl-adenosine)(2−) residue at 1, Poly(A) at 29751
  SUMO-p-N dimer:SARS coronavirus genomic RNA = complex of SUMO1-K62-p-S177-N dimer, cap-1, polyadenylated SARS coronavirus genomic RNA (plus strand) (NC_004718.3)
Evidence (PubMed): 16228284, 15147189, 16214138, 18631359, 19052082, 23717688, 15849181, 16103198, 18456656, 17881296, 17002283, 17379242, 15020242, 18561946, 24418573, 15094372
Follows, from another pathway: RTC completes synthesis of the minus strand genomic RNA complement; Polyadenylation of SARS-CoV-1 genomic RNA (plus strand); Nucleoprotein translocates to the ERGIC outer membrane
Next: step 2

Step 2: Encapsidation of SARS coronavirus genomic RNA
Reaction: 149 SUMO1-K62-p-S177-N dimer + SUMO-p-N dimer:SARS coronavirus genomic RNA → encapsidated SARS coronavirus genomic RNA
Takes place in: endoplasmic reticulum-Golgi intermediate compartment membrane
The final ribonucleoprotein complex is a hollow helical structure with an approximate diameter of 9-16nm, with the C-terminal domain of N protein forming the inner core and the N-terminal domain forming the outer surface (Neuman et al, 2006; Chen et al, 2007). Oliomerization of the N protein capsid coat is likely nucleated through both protein-RNA and protein-protein interactions by the first few N-protein dimers on the genomic RNA (Saikatendu et al, 2007; Chang et al, 2013; reviewed in Chang et al, 2014). Each N dimer may make contact with up to 7 bases of the RNA (reviewed in Chang et al, 2014).
Where:
  encapsidated SARS coronavirus genomic RNA = complex of 150 SUMO1-K62-p-S177-N dimer, cap-1, polyadenylated SARS coronavirus genomic RNA (plus strand) (NC_004718.3)
Evidence (PubMed): 17379242, 17229691, 16873249, 23717688, 24418573
Follows, from another pathway: Nucleoprotein translocates to the ERGIC outer membrane
Next: step 4

Step 3: M protein oligomerization
Reaction: 600 N-glycan M {N-glycosylated residue at 4} + 600 M(1-221) → M lattice
Takes place in: endoplasmic reticulum-Golgi intermediate compartment membrane
M protein is the most abundant component of the mature virionm and contributes to the shape of the virus. It consists of three transmembrane domains with an N-terminus outside the virus and an internal C-terminus (N-exo, C-endo conformation). Homotypic interactions between M proteins contribute to the initial formation of a nascent virus by forming a lattice, consistent with what is seen in other coronavirus systems (Tseng et al, 2010; de Hann et al, 1998; de Haan et al, 2000; Locker et al, 1995). Multiple segments of M are required for oligomerization (Tseng et al, 2010; de Hann et al, 1998; de Haan et al, 2000; reviewed in Masters, 2006). Both glycosylated and non-glycosylated forms of M are incorporated into the virion, and the significance of the N-linked glycosylation is not clear (Voss et al, 2006; Voss et al, 2009).
Despite its importance, expression of M alone is not sufficient to drive formation of a mature virus (reviewed in Masters, 2006). Protein-protein interactions between M and S, N and E, among other components, are required for assembly of a mature virus and for membrane curvature. Many studies have examined the minimal system required for release of viral like particles (VLPs) with sometimes contradictory results, but interactions between M, N and E are sufficient to promote release of significant numbers of VLPs (Ho et al, 2004; Huang et al, 2004; Mortola and Roy, 2004; Hsieh et al, 2005; Siu et al, 2008; Hatakeyama et al, 2008; Tseng et al, 2013; reviewed in Masters, 2006)
Where:
  M lattice = complex of 600 N-glycan M {N-glycosylated residue at 4}, 600 M(1-221)
Evidence (PubMed): 16254320, 7721788, 15507643, 16442106, 10799570, 15474033, 9658133, 19534833, 18753196, 15147946, 20154085, 16877062, 18703211, 23700447
Follows, from another pathway: Protein M localizes to the Golgi membrane; Glycosylated M localizes to the Golgi membrane
Next: step 4

Step 4: E and N are recruited to the M lattice
Reaction: 3 Ub-3xPalmC-E pentamer [Golgi membrane] + M lattice [endoplasmic reticulum-Golgi intermediate compartment membrane] + encapsidated SARS coronavirus genomic RNA [endoplasmic reticulum-Golgi intermediate compartment membrane] → M lattice:E protein:encapsidated SARS coronavirus genomic RNA [endoplasmic reticulum-Golgi intermediate compartment membrane]
Formation of an M lattice nucleates recruitment of other structural proteins including N, E and S (reviewed in Masters, 2006; Fung and Liu, 2019; Ujike and Taguchi, 2015). Expression of M and N or M and E have been shown to be sufficient to support release of viral like particles (VLPs), with co-expression of all three promoting release of significant numbers of VLPs (Huang et al, 2004; Ho et al, 2004; Hsieh et al, 2005; Mortola and Roy, 2004; Siu et al, 2008). Neither the S protein nor the genomic RNA are required for release of these otherwise morphologically normal particles, but both are incorporated if co-expressed (Siu et al, 2008).
E protein is a small, integral membrane protein that is present in low amounts in the mature virion. It forms homo-oligomers and may exist as a homopentamer (Torres et al, 2005). E is palmitoylated and N-glycosylated, although the significance of these modifications is not clear (Liao et al, 2006; Yuan et al, 2006). E is recruited to the M lattice through interactions between the transmembrane domains of both proteins, and plays multiple roles in virion assembly and host interactions, including membrane budding, induction of apoptosis and membrane permeability (Hsieh et al, 2008; Chen et al, 2009; reviewed in Schoeman and Fielding, 2019; Liu et al, 2016).
The ribonucleoprotein complex is recruited to the assembling virion through interactions with the M C-terminal tail, and appears to be independent of viral RNA (Hsieh et al, 2008; Hatakeyama et al, 2008; He et al, 2004; Luo et al, 2006; reviewed in Ujike and Taguchi, 2015).
Where:
  Ub-3xPalmC-E pentamer = complex of 5 Ub-3xPalmC-E
  Ub-3xPalmC-E: with palmitoylated-L-cysteine at 40, palmitoylated-L-cysteine at 43, palmitoylated-L-cysteine at 44, ubiquitinylated lysine at 63
  M lattice:E protein:encapsidated SARS coronavirus genomic RNA = complex of encapsidated SARS coronavirus genomic RNA, M lattice:E protein
  M lattice:E protein = complex of M lattice, 3 Ub-3xPalmC-E pentamer
Evidence (PubMed): 16254320, 15351485, 15507643, 16507314, 16343974, 17530462, 15474033, 31133031, 18753196, 15147946, 16684538, 25855243, 16877062, 18703211, 18792806, 31226023, 19322648, 15713601
Next: step 5

Step 5: Recruitment of Spike trimer to assembling virion
Reaction: M lattice:E protein:encapsidated SARS coronavirus genomic RNA [endoplasmic reticulum-Golgi intermediate compartment membrane] + 75 complex N-glycan-PALM-Spike trimer [endoplasmic reticulum-Golgi intermediate compartment] → S3:M:E:encapsidated SARS coronavirus genomic RNA:O-glycosyl 3a tetramer [endoplasmic reticulum-Golgi intermediate compartment membrane]
S trimers are recruited to the assembling virion through interaction with M protein (reviewed in Ujike and Taguchi, 2015). Multiple regions of M contribute to the recruitment of S, with a single tyrosine residue in the C-terminal domain of M playing a critical role (McBride et al, 2010a; Hsieh et al, 2008). Interaction with M is aided by a dibasic motif in the C-terminus of S, which promotes retrieval of the spike protein from the cell surface by binding the COPI coat (McBride et al, 2007; Ujike et al, 2016). Palmitoylation of the C-terminus of S appears dispensible for the interaction with M in SARS-COV-1, unlike the case in other coronaviruses (Ujike et al, 2012; McBride 2010b; reviewed in Ujike and Taguchi, 2015). Size estimates and modelling suggest the mature virion has approximately 300 S trimers (Neuman et al, 2006; reviewed in Chang et al, 2014).
Where:
  complex N-glycan-PALM-Spike trimer = complex of 3 complex N-glycan-PALM-Spike
  complex N-glycan-PALM-Spike: with palmitoylated-L-cysteine, N-glycosylated residue at 1056, N-glycosylated residue at 1080, N-glycosylated residue at 109, N-glycosylated residue at 1140, N-glycosylated residue at 1155, N-glycosylated residue at 1176, N-glycosylated residue at 118, N-glycosylated residue at 119, N-glycosylated residue at 158, N-glycosylated residue at 227, N-glycosylated residue at 269, N-glycosylated residue at 318, N-glycosylated residue at 330, N-glycosylated residue at 357, N-glycosylated residue at 589, N-glycosylated residue at 699, N-glycosylated residue at 783
  S3:M:E:encapsidated SARS coronavirus genomic RNA:O-glycosyl 3a tetramer = complex of S3:M lattice:E protein, encapsidated SARS coronavirus genomic RNA
  S3:M lattice:E protein = complex of M lattice, 3 Ub-3xPalmC-E pentamer, 75 complex N-glycan-PALM-Spike trimer
Evidence (PubMed): 22238235, 20580052, 17166901, 25855243, 27145752, 20007283, 16873249, 18792806, 24418573
Follows, from another pathway: Spike trimer glycoside chains are extended
Next: step 6

Step 6: Accessory proteins are recruited to the maturing virion
Reaction: O-glycosyl 3a tetramer + S3:M:E:encapsidated SARS coronavirus genomic RNA:O-glycosyl 3a tetramer + 7a → S3:M:E:encapsidated SARS coronavirus genomic RNA:7a:O-glycosyl 3a tetramer
Takes place in: endoplasmic reticulum-Golgi intermediate compartment membrane
In addition to the main structural proteins and the nucleocapsid, the mature virion may also contain low proportions of accessory proteins, including protein 3a and 7a (reviewed in McBride and Fielding, 2012). Protein 3a has been shown to interact with E, M, S and protein 7a and is estimated to be present in the virion at 2/3 the molar ratio of E protein (Ito et al, 2005; Shen et al, 2005; Tan et al, 2004). Although 3a tetramers are predicted to act as ion channels in the host plasma membrane, increasing cell permeability, the role of 3a in the mature virion is not clear (Lu et al, 2006; reviewed in McBride and Fielding, 2012). Protein 7a is type 1 transmembrane protein that interacts with M, E, S and protein 3a and may be incorporated into the mature virion. What functional role protein 7a may play in the assembled virion is unclear (Huang et al, 2006; Fielding et al, 2004; Tan et al, 2004).
Where:
  O-glycosyl 3a tetramer = complex of 4 O-glycosyl 3a
  O-glycosyl 3a: with O-glycosyl-L-threonine
  S3:M:E:encapsidated SARS coronavirus genomic RNA:7a:O-glycosyl 3a tetramer = complex of S3:M lattice:E protein, encapsidated SARS coronavirus genomic RNA, 7a:O-glycosyl 3a tetramer
  7a:O-glycosyl 3a tetramer = complex of O-glycosyl 3a tetramer, 7a
Evidence (PubMed): 16840309, 23202509, 15194747, 15807784, 15781262, 16894145
Follows, from another pathway: Protein 3a forms a homotetramer
Next: step 7

Step 7: SARS virus buds into ERGIC lumen
Reaction: S3:M:E:encapsidated SARS coronavirus genomic RNA:7a:O-glycosyl 3a tetramer [endoplasmic reticulum-Golgi intermediate compartment membrane] → S3:M:E:encapsidated SARS coronavirus genomic RNA:7a:O-glycosyl 3a tetramer [exocytic vesicle]
Interaction of the ribonucleocapsid and the structural proteins in the ERGIC membrane promotes the formation of virions by budding into to the ERGIC lumen (reviewed in Masters, 2006). Coronavirus membrane curvature is driven by M lattice formation, interaction with the nucleocapsid and by E protein (de Haan et al, 1998; de Haan et al, 2000; Hsieh et al, 2005; Hsieh et al, 2008; reviewed in Masters, 2006; Ujike and Taguchi, 2015; Schoeman and Fielding 2019).
Evidence (PubMed): 16254320, 9658133, 31133031, 25855243, 16877062, 18792806, 10799570
Next: step 8

Step 8: Viral release
Reaction: S3:M:E:encapsidated SARS coronavirus genomic RNA:7a:O-glycosyl 3a tetramer [exocytic vesicle] → S3:M:E:encapsidated SARS coronavirus genomic RNA: 7a:O-glycosyl 3a tetramer [extracellular region]
Similar to other coronaviruses, SARS-CoV-1 virions are released from the host cell by exocytosis in smooth-walled vesicles (reviewed in Ujike and Taguchi, 2015; Masters, 2006; Fung and Liu, 2019). The nature and details of this export remain to be elucidated.
Where:
  S3:M:E:encapsidated SARS coronavirus genomic RNA: 7a:O-glycosyl 3a tetramer = complex of S3:M lattice:E protein, 7a:O-glycosyl 3a tetramer, encapsidated SARS coronavirus genomic RNA (plus strand)
  encapsidated SARS coronavirus genomic RNA (plus strand) = complex of 150 SUMO1-K62-p-S177-N dimer, m7GpppA-capped SARS-CoV-1 genomic RNA (plus strand) (NC_004718.3)
  m7GpppA-capped SARS-CoV-1 genomic RNA (plus strand) (NC_004718.3): with 7-methylguanosine 5'-triphosphate(2−) group at 1
Evidence (PubMed): 25855243, 16877062, 31226023
Leads on, in another pathway, to: Spike glycoprotein of SARS coronavirus binds ACE2 on host cell

Members (0): 
Severe acute respiratory syndrome-related coronavirus genes: 3a, 7a, E, M, N, NC_004718.3, S

Name of the pathway: Virion Assembly and Release
Reactome R-HSA-9679509

Part of: SARS-CoV-1 Infection

SARS viral assembly occurs at the ERGIC membrane (reviewed in Masters, 2006; Fehr and Perlman, 2015; Fung and Liu, 2019). Membrane protein components of the virus concentrate at the ERGIC membrane but are also found throughout the secretory system including at the plasma membrane. Accumulation at the site of viral assembly has been shown to depend on interaction between retrieval signals in the cytoplasmic tails of viral proteins and host factors such as the COPI coat, and likely involves repeated rounds of anterograde and retrograde traffic (McBride et al, 2007; Ujike et al, 2016; Tan et al, 2004; Tan et al, 2005; reviewed in McBride and Fielding, 2012; Chang et al, 2014).
Viral assembly is intitiated by homotypic interactions of M protein (Tseng et al, 2010; Siu et al, 2008). This forms an M-lattice that contributes to the induction of membrane curvature and additionally acts as a scaffold for the recruitment of the other structural components of the virus (Voss et al, 2009). M protein makes interactions with each of the main components of the mature virus, including E, S and N (He et al, 2004; Luo et al, 2006; Siu et al, 2008; reviewed in Masters, 2006). Electron micrographic studies suggest the final size of the mature virus is ~100 nm. The ribonuclear particle is predominantly helical and is packaged with an outer diamter of ~ 16 nm (Neuman et al, 2006; Neuman et al, 2011; reviewed in Chang et al, 2014). These physical constraints suggest a final stoichiometry in the mature virion of 75 S trimers:1200 M proteins:300 N:1 RNA genome (Neuman et al, 2011; reviewed in Chang et al, 2014). Minor amounts of other viral proteins, including proteins E, 3a and 7a may also be components of the mature virus, although their functions are not well established (reviewed in Schoeman and Fielding, 2019; Liu et al, 2014).
Evidence (PubMed): 23202509, 15351485, 25720466, 16343974, 24995382, 15703085, 31133031, 15194747, 18753196, 19534833, 17166901, 16877062, 27145752, 20154085, 16873249, 31226023, 24418573